[heparan sulfate]-glucosamine N-sulfotransferase
Rhea reaction RHEA:21980

Enzyme classification: EC 2.8.2.8, [heparan sulfate]-glucosamine N-sulfotransferase
Equation: alpha-D-glucosaminyl-[heparan sulfate](n) + 3'-phosphoadenylyl sulfate = N-sulfo-alpha-D-glucosaminyl-[heparan sulfate](n) + adenosine 3',5'-bisphosphate + 2 H(+)
Left side:
- alpha-D-glucosaminyl-[heparan sulfate](n): POLYMER:9830; formula C6H14NO5(C12H15NO19S3)n, charge (1)(-4)n; polymer of CHEBI:58388
- 3'-phosphoadenylyl sulfate [3'-phosphonato-5'-adenylyl sulfate(4−)]: CHEBI:58339; formula C10H11N5O13P2S, charge -4; SMILES Nc1ncnc2c1ncn2[C@@H]1O[C@H](COP(=O)([O-])OS(=O)(=O)[O-])[C@@H](OP(=O)([O-])[O-])[C@H]1O
Right side:
- N-sulfo-alpha-D-glucosaminyl-[heparan sulfate](n): POLYMER:14602; formula C6H12NO8S(C12H15NO19S3)n, charge (-1)(-4)n; polymer of CHEBI:140572
- adenosine 3',5'-bisphosphate [adenosine 3',5'-bismonophosphate(4−)]: CHEBI:58343; formula C10H11N5O10P2, charge -4; SMILES Nc1ncnc2c1ncn2[C@@H]1O[C@H](COP(=O)([O-])[O-])[C@@H](OP(=O)([O-])[O-])[C@H]1O
- 2 x H(+) [hydron]: CHEBI:15378; formula H, charge 1; SMILES [H+]
Status: approved, chemically balanced.
Gene Ontology function: GO:0015016 heparan sulfate N-sulfotransferase activity

Enzymes curated in Swiss-Prot (15 proteins, 9 organisms):
- Bos taurus (Bovine): NDST2, Bifunctional heparan sulfate N-deacetylase/N-sulfotransferase 2 (O97583; physiological direction left-to-right; experimental; PMID:9712870)
- Homo sapiens (Human): NDST3, Bifunctional heparan sulfate N-deacetylase/N-sulfotransferase 3 (O95803; experimental; PMID:9915799); NDST1, Bifunctional heparan sulfate N-deacetylase/N-sulfotransferase 1 (P52848; physiological direction left-to-right; experimental; PMID:35137078, PMID:9230113, PMID:9744796); NDST2, Bifunctional heparan sulfate N-deacetylase/N-sulfotransferase 2 (P52849; physiological direction left-to-right; by similarity); NDST4, N-heparan sulfate sulfotransferase 4 (Q9H3R1; experimental; PMID:29158133)
- Mus musculus (Mouse): Ndst2, Bifunctional heparan sulfate N-deacetylase/N-sulfotransferase 2 (P52850; physiological direction left-to-right; experimental; PMID:10758005, PMID:8294485); Ndst1, Bifunctional heparan sulfate N-deacetylase/N-sulfotransferase 1 (Q3UHN9; physiological direction left-to-right; experimental; PMID:10758005, PMID:11087757, PMID:12590599, PMID:16020517, PMID:16056228, PMID:18337501); Ndst3, Bifunctional heparan sulfate N-deacetylase/N-sulfotransferase 3 (Q9EQH7); Ndst4, N-heparan sulfate sulfotransferase 4 (Q9EQW8; experimental; PMID:11087757)
- Rattus norvegicus (Rat): Ndst1, Bifunctional heparan sulfate N-deacetylase/N-sulfotransferase 1 (Q02353; physiological direction left-to-right; experimental; PMID:1379236, PMID:3422231, PMID:8483907, PMID:9890952)
- Caenorhabditis briggsae: hst-1, Bifunctional heparan sulfate N-deacetylase/N-sulfotransferase 1 (Q60V90)
- Caenorhabditis elegans: hst-1, Bifunctional heparan sulfate N-deacetylase/N-sulfotransferase 1 (Q966W3)
- Drosophila melanogaster (Fruit fly): sfl, Bifunctional heparan sulfate N-deacetylase/N-sulfotransferase (Q9V3L1)
- Xenopus laevis (African clawed frog): ndst1, Bifunctional heparan sulfate N-deacetylase/N-sulfotransferase 1 (Q6GQK9; physiological direction left-to-right; by similarity)
- Xenopus tropicalis (Western clawed frog) (Silurana tropicalis): ndst1, Bifunctional heparan sulfate N-deacetylase/N-sulfotransferase 1 (Q5U4X8; physiological direction left-to-right; by similarity)

Literature: PMID:4964017, PMID:4270798, PMID:9890952, PMID:26109066
